Alkaloid biosynthesis in Aspergillus thermomutatus (Neosartorya pseudofischeri)

Class: Alkaloid biosynthesis

Member: Cytochrome P450 monooxygenase ankB, gene ankB, UniProt A0A397HSG2, EC 1.-.-.-
  cyclo(L-arginyl-tyrosyl) + reduced [NADPH--hemoprotein reductase] + O2 => cyclo(L-arginyl-L-dehydrotyrosyl) + oxidized [NADPH--hemoprotein reductase] + 2 H2O + H(+) [RHEA:80207] PMID:36702957
  Cofactors: heme
  Location: Membrane; Single-pass membrane protein
  Function: Cytochrome P450 monooxygenase; part of the ank cluster that mediates the biosynthesis of NK13650 C, a highly modified cyclo-arginine-tyrosine dipeptide (PubMed:36702957). AnkB is responsible for desaturation of the ankA product cyclo-Arg-Tyr diketopiperazine, likely through hydroxylation of the benzylic position followed by dehydration to yield a dehydro-cyclodipeptide (PubMed:36702957). Within the pathway, the cyclodipeptide synthase ankA acts as the scaffold-generating enzyme and is responsible for formation of the cyclo-Arg-Tyr diketopiperazine (cRY) from L-Arg and L-Tyr. The ankA product cRY is desaturated by the cytochrome P450 monooxygenase ankB to yield a dehydro-cyclodipeptide intermediate. The FAD-dependent monooxygenase ankC then installs the m-OH, ankD catalyzes the attachment of L-homoserine, and ankE ligates citrate to the ankD product to yield NK13650 B. The O-methyltransferase ankF is responsible for methylation of the C-17 phenol group of NK13650 B to produce NK13650 D. Amidation of NK13650 D with L-Asp by ankG then leads to the production of NK13650 C, whereas amidation of NK13650 B produces NK13650 A (PubMed:36702957).
  Evidence for the pathway: experimental (PMID:36702957)
